Receptor: Adra2b
Organism: Mus musculus
Protein name: Alpha-2B adrenergic receptor

Ligands in cell-cell communication lists:
1. Gnai2 (Guanine nucleotide-binding protein G(i) subunit alpha-2): listed by Baccin 2020, Cain 2020, CellTalkDB, LIANA mouse consensus, OmniPath ligrecextra, Skelly 2018; membrane ligand; curators' verdict: not expressed; PMID 2169434
2. Agt (Angiotensinogen): listed by NicheNet v1; predicted
3. Apln (Apelin): listed by NicheNet v1; predicted
4. Ccl19 (C-C motif chemokine 19): listed by NicheNet v1; predicted
5. Ccl20 (C-C motif chemokine 20): listed by NicheNet v1; predicted
6. Ccl21a (C-C motif chemokine 21a): listed by NicheNet v1; predicted
7. Ccl25 (C-C motif chemokine 25): listed by NicheNet v1; predicted
8. Ccl28 (C-C motif chemokine 28): listed by NicheNet v1; predicted
9. Ccl5 (C-C motif chemokine 5): listed by NicheNet v1; predicted
10. Cort (Cortistatin): listed by NicheNet v1; predicted
11. Cxcl1 (Growth-regulated alpha protein): listed by NicheNet v1; predicted
12. Cxcl10 (C-X-C motif chemokine 10): listed by NicheNet v1; predicted
13. Cxcl11 (C-X-C motif chemokine 11): listed by NicheNet v1; predicted
14. Cxcl12 (Stromal cell-derived factor 1): listed by NicheNet v1; predicted
15. Cxcl13 (C-X-C motif chemokine 13): listed by NicheNet v1; predicted
16. Cxcl16 (C-X-C motif chemokine 16): listed by NicheNet v1; predicted
17. Cxcl2 (C-X-C motif chemokine 2): listed by NicheNet v1; predicted
18. Cxcl5 (C-X-C motif chemokine 5): listed by NicheNet v1; predicted
19. Cxcl9 (C-X-C motif chemokine 9): listed by NicheNet v1; predicted
20. Dbh+Slc18a1: listed by CellChatDB v2; Noradrenaline signalling; non-protein signaling
21. Dbh+Slc18a2: listed by CellChatDB v2; Noradrenaline signalling; non-protein signaling
22. Dbh+Slc6a2: listed by CellChatDB v2; Noradrenaline signalling; non-protein signaling
23. Epi (made or released through Th+Ddc+Dbh+Pnmt+Slc18a1+Slc18a2): listed by NeuronChatDB; Neurotransmitter
24. Epinephrine: listed by MEBOCOST; metabolite receptor
25. Gal (Galanin peptides): listed by NicheNet v1; predicted
26. Gm13306: listed by NicheNet v1; predicted
27. Hc: listed by NicheNet v1; predicted
28. Insl5 (Insulin-like peptide INSL5): listed by NicheNet v1; predicted
29. NE (made or released through Th+Ddc+Dbh+Slc18a1+Slc18a2): listed by NeuronChatDB; Neurotransmitter
30. Norepinephrine: listed by MEBOCOST; metabolite receptor
31. Npy (Pro-neuropeptide Y): listed by NicheNet v1; predicted
32. Pdyn (Proenkephalin-B): listed by NicheNet v1; predicted
33. Penk (Proenkephalin-A): listed by NicheNet v1; predicted
34. Pf4 (Platelet factor 4): listed by NicheNet v1; predicted
35. Pmch (Pro-MCH): listed by NicheNet v1; predicted
36. Pnmt+Slc18a1: listed by CellChatDB v2; Adrenaline signalling; non-protein signaling
37. Pnmt+Slc18a2: listed by CellChatDB v2; Adrenaline signalling; non-protein signaling
38. Pnoc (Prepronociceptin): listed by NicheNet v1; predicted
39. Pomc (Pro-opiomelanocortin): listed by NicheNet v1; predicted
40. Ppbp: listed by NicheNet v1; predicted
41. Ppy (Pancreatic polypeptide prohormone): listed by NicheNet v1; predicted
42. Pyy (Peptide YY): listed by NicheNet v1; predicted
43. Rln3 (Relaxin-3): listed by NicheNet v1; predicted
44. Saa1 (Serum amyloid A-1 protein): listed by NicheNet v1; predicted
45. Sst (Somatostatin): listed by NicheNet v1; predicted